cholesterol biosynthesis II (via 24,25-dihydrolanosterol)

Organism: Homo sapiens
Source: HumanCyc (Pathway Commons 12) PWY66-3

Steps in order:

Reaction 1: 2 (2E,6E)-farnesyl diphosphate → presqualene diphosphate + diphosphate
This is the first step in a two-step reaction. In this reaction, two molecules of farnesyl diphosphate condense to form the stable intermediate presqualene diphosphate (a cyclopropylcarbinyl diphosphate intermediate) (PMID 10896663, 7864626).
Reaction: 2 (2E,6E)-farnesyl diphosphate -> diphosphate + presqualene diphosphate
Takes place in: cytosol
Enzyme or catalyst: SQS (FDFT1) [endoplasmic reticulum]; inhibited by zaragozic acid C (EC 2.5.1.-)
References, PMID: 10896663, 7864626
Next: step 2

Reaction 2: presqualene diphosphate + NAD(P)H + H+ → squalene + NAD(P)+ + diphosphate
This is the second step in a two-step reaction. In this reaction, presqualene diphosphate is rearranged and reduced with NADPH to form squalene (PMID 10896663, 7864626).
Reaction: NAD(P)H + H+ + presqualene diphosphate -> diphosphate + squalene + NAD(P)+
Takes place in: cytosol
Enzyme or catalyst: SQS (FDFT1) [endoplasmic reticulum]
References, PMID: 10896663, 7864626
Next: step 3

Reaction 3: squalene + NADPH + oxygen + H+ → (3S)-2,3-epoxy-2,3-dihydrosqualene + NADP+ + H2O
A truncated form of this enzyme lacking the first 110 amino acids was expressed in E. coli, purified and characterized. The Kcat for squalene was 1.1 pmol/min/pmol. The Km for FAD was 0.3 μM. IC50s for tellurite and selenite were 17 μM and 37 μM, respectively. The enzyme was dependent upon coupling with NADPH-cytochrome P450 reductase for reducing equivalents (PMID 10666321).
Reaction: NADPH + O2 + H+ + squalene -> NADP+ + H2O + (3S)-2,3-epoxy-2,3-dihydrosqualene
Takes place in: cytosol
Enzyme or catalyst: squalene monooxygenase (SQLE) [endoplasmic reticulum] | squalene monooxygenase (SQLE) [endoplasmic reticulum] with cofactor FAD; inhibited by tellurite; inhibited by selenite; inhibited by selenite; inhibited by tellurite (EC 1.14.13.132)
Where:
  (3S)-2,3-epoxy-2,3-dihydrosqualene = (S)-2,3-epoxysqualene
References, PMID: 10666321
Next: step 4

Reaction 4: (3S)-2,3-epoxy-2,3-dihydrosqualene = lanosterol
The IC50 for the inhibitor Ro 48-8071 was 8.0 nM for the recombinant enzyme and 6.5 nM for the human liver microsome activity. The KD for the recombinant enzyme was 140 nM (PMID 14766201).
Reaction: (3S)-2,3-epoxy-2,3-dihydrosqualene -> lanosterol
Takes place in: cytosol
Enzyme or catalyst: lanosterol synthase (LSS) [endoplasmic reticulum] (EC 5.4.99.7)
References, PMID: 14766201
Next: step 5

Reaction 5: lanosterol + NADPH + H+ → 24,25-dihydrolanosterol + NADP+
Reaction: lanosterol + H+ + NADPH -> 24,25-dihydrolanosterol + NADP+
Takes place in: cytosol
Enzyme or catalyst: 24-dehydrocholesterol reductase (DHCR24) [endoplasmic reticulum membrane] (EC 1.3.1.72)
References, PMID: 1577721, 3746668, 3356951
Next: step 6

Reaction 6: 24,25-dihydrolanosterol + NADPH + oxygen + H+ → 4,4-dimethyl-14alpha-hydroxymethyl-5alpha-cholesta-8-en-3beta-ol + NADP+ + H2O
Reaction: NADPH + O2 + 24,25-dihydrolanosterol + H+ -> 4,4-dimethyl-14alpha-hydroxymethyl-5alpha-cholesta-8-en-3beta-ol + NADP+ + H2O
Takes place in: cytosol
Enzyme or catalyst: CYPL1 (CYP51A1) [endoplasmic reticulum]
Where:
  4,4-dimethyl-14alpha-hydroxymethyl-5alpha-cholesta-8-en-3beta-ol = lanost-8-ene-3beta,30-diol
References, PMID: 2043135
Next: step 7

Reaction 7: 4,4-dimethyl-14alpha-hydroxymethyl-5alpha-cholesta-8-en-3beta-ol + NADPH + oxygen + H+ → 4,4-dimethyl-14alpha-formyl-5alpha-cholesta-8-en-3beta-ol + NADP+ + 2 H2O
Reaction: NADPH + 4,4-dimethyl-14alpha-hydroxymethyl-5alpha-cholesta-8-en-3beta-ol + O2 + H+ -> 4,4-dimethyl-14alpha-formyl-5alpha-cholesta-8-en-3beta-ol + NADP+ + 2 H2O
Takes place in: cytosol
Enzyme or catalyst: CYPL1 (CYP51A1) [endoplasmic reticulum]
Where:
  4,4-dimethyl-14alpha-formyl-5alpha-cholesta-8-en-3beta-ol = 3beta-hydroxylanost-8-en-32-al
References, PMID: 2043135
Next: step 8

Reaction 8: 4,4-dimethyl-14alpha-formyl-5alpha-cholesta-8-en-3beta-ol + NADPH + oxygen → 4,4-dimethyl-5-alpha-cholesta-8,14-dien-3-beta-ol + formate + NADP+ + H2O
Reaction: 4,4-dimethyl-14alpha-formyl-5alpha-cholesta-8-en-3beta-ol + O2 + NADPH -> NADP+ + H2O + formate + 4,4-dimethyl-5-alpha-cholesta-8,14-dien-3-beta-ol
Takes place in: cytosol
Enzyme or catalyst: CYPL1 (CYP51A1) [endoplasmic reticulum]
References, PMID: 2043135
Next: step 9

Reaction 9: 4,4-dimethyl-5-alpha-cholesta-8,14-dien-3-beta-ol + NADPH + H+ → 4,4-dimethyl-5alpha-cholesta-8-en-3-beta-ol + NADP+
The rat enzyme has been assayed using a substrate that did not contain a carbon 24,25 double bond in the hydrocarbon side chain (PMID 6444198)
Reaction: NADPH + H+ + 4,4-dimethyl-5-alpha-cholesta-8,14-dien-3-beta-ol -> 4,4-dimethyl-5alpha-cholesta-8-en-3-beta-ol + NADP+
Takes place in: cytosol
Enzyme or catalyst: Delta(14)-sterol reductase (TM7SF2) [plasma membrane] | LMN2R (LBR) [nuclear inner membrane] (EC 1.3.1.70)
Where:
  4,4-dimethyl-5alpha-cholesta-8-en-3-beta-ol = 4,4-dimethyl-5alpha-cholest-8-en-3beta-ol
References, PMID: 11969204
Next: step 10

Reaction 10: 4,4-dimethyl-5alpha-cholesta-8-en-3-beta-ol + NAD(P)H + oxygen + H+ → 4alpha-hydroxymethyl-4beta-methyl-5alpha-cholesta-8-en-3beta-ol + NAD(P)+ + H2O
The rat enzyme has been assayed using a substrate that does not contain a carbon 24,25 double bond in the hydrocarbon side chain (PMID 240818, 4394229, 7228857).
Reaction: NAD(P)H + O2 + 4,4-dimethyl-5alpha-cholesta-8-en-3-beta-ol + H+ -> 4alpha-hydroxymethyl-4beta-methyl-5alpha-cholesta-8-en-3beta-ol + H2O + NAD(P)+
Takes place in: cytosol
Enzyme or catalyst: C-4 methyl sterol oxidase (MSMO1) [plasma membrane]
References, PMID: 11969204
Next: step 11

Reaction 11: 4alpha-hydroxymethyl-4beta-methyl-5alpha-cholesta-8-en-3beta-ol + NAD(P)H + oxygen + H+ → 4alpha-formyl-4beta-methyl-5alpha-cholesta-8-en-3beta-ol + NAD(P)+ + 2 H2O
The rat enzyme has been assayed using a substrate that does not contain a carbon 24,25 double bond in the hydrocarbon side chain (PMID 240818, 4394229, 7228857).
Reaction: NAD(P)H + O2 + 4alpha-hydroxymethyl-4beta-methyl-5alpha-cholesta-8-en-3beta-ol + H+ -> 2 H2O + 4alpha-formyl-4beta-methyl-5alpha-cholesta-8-en-3beta-ol + NAD(P)+
Takes place in: cytosol
Enzyme or catalyst: C-4 methyl sterol oxidase (MSMO1) [plasma membrane]
References, PMID: 11969204
Next: step 12

Reaction 12: 4alpha-formyl-4beta-methyl-5alpha-cholesta-8-en-3beta-ol + NAD(P)H + oxygen → 4alpha-carboxy-4beta-methyl-5alpha-cholesta-8-en-3beta-ol + NAD(P)+ + H2O
The rat enzyme has been assayed using a substrate that does not contain a carbon 24,25 double bond in the hydrocarbon side chain (PMID 240818, 4394229, 7228857).
Reaction: NAD(P)H + O2 + 4alpha-formyl-4beta-methyl-5alpha-cholesta-8-en-3beta-ol -> H2O + 4alpha-carboxy-4beta-methyl-5alpha-cholesta-8-en-3beta-ol + NAD(P)+
Takes place in: cytosol
Enzyme or catalyst: C-4 methyl sterol oxidase (MSMO1) [plasma membrane]
Where:
  4alpha-carboxy-4beta-methyl-5alpha-cholesta-8-en-3beta-ol = 3beta-hydroxy-4beta-methyl-5alpha-cholest-8-ene-4alpha-carboxylic acid
References, PMID: 11969204
Next: step 13

Reaction 13: 4alpha-carboxy-4beta-methyl-5alpha-cholesta-8-en-3beta-ol + NAD(P)+ → 4alpha-methyl-5alpha-cholesta-8-en-3-one + CO2 + NAD(P)H
The rat enzyme has been assayed using a substrate that does not contain a carbon 24,25 double bond in the hydrocarbon side chain (PMID 4401584).
Reaction: 4alpha-carboxy-4beta-methyl-5alpha-cholesta-8-en-3beta-ol + NAD(P)+ -> NAD(P)H + 4alpha-methyl-5alpha-cholesta-8-en-3-one + CO2
Takes place in: cytosol
Enzyme or catalyst: H105e3 (NSDHL) (EC 1.1.1.170)
References, PMID: 11969204, 10710235
Next: step 14

Reaction 14: 4alpha-methyl-5alpha-cholesta-8-en-3-one + NADPH + H+ → 4alpha-methyl-cholesta-8-enol + NADP+
The rat enzyme has been assayed using a substrate that does not contain a carbon 24,25 double bond in the hydrocarbon side chain (PMID 6946726).
Reaction: NADPH + 4alpha-methyl-5alpha-cholesta-8-en-3-one + H+ -> NADP+ + 4alpha-methyl-cholesta-8-enol
Takes place in: cytosol
Enzyme or catalyst: 3-keto-steroid reductase (HSD17B7) [endoplasmic reticulum membrane] (EC 1.1.1.270)
References, PMID: 12829805
Next: step 15

Reaction 15: 4alpha-methyl-cholesta-8-enol + NAD(P)H + oxygen + H+ → 4alpha-hydroxymethyl-5alpha-cholesta-8-en-3beta-ol + NAD(P)+ + H2O
The rat enzyme has been assayed using a substrate that does not contain a carbon 24,25 double bond in the hydrocarbon side chain (PMID 240818, 4394229, 7228857).
Reaction: NAD(P)H + O2 + H+ + 4alpha-methyl-cholesta-8-enol -> H2O + NAD(P)+ + 4alpha-hydroxymethyl-5alpha-cholesta-8-en-3beta-ol
Takes place in: cytosol
Enzyme or catalyst: C-4 methyl sterol oxidase (MSMO1) [plasma membrane]
References, PMID: 11969204
Next: step 16

Reaction 16: 4alpha-hydroxymethyl-5alpha-cholesta-8-en-3beta-ol + NAD(P)H + oxygen + H+ → 4alpha-formyl-5alpha-cholesta-8-en-3beta-ol + NAD(P)+ + 2 H2O
The rat enzyme has been assayed using a substrate that does not contain a carbon 24,25 double bond in the hydrocarbon side chain (PMID 240818, 4394229, 7228857).
Reaction: NAD(P)H + O2 + H+ + 4alpha-hydroxymethyl-5alpha-cholesta-8-en-3beta-ol -> 2 H2O + NAD(P)+ + 4alpha-formyl-5alpha-cholesta-8-en-3beta-ol
Takes place in: cytosol
Enzyme or catalyst: C-4 methyl sterol oxidase (MSMO1) [plasma membrane]
References, PMID: 11969204
Next: step 17

Reaction 17: 4alpha-formyl-5alpha-cholesta-8-en-3beta-ol + NAD(P)H + oxygen → 4alpha-carboxy-5alpha-cholesta-8-en-3beta-ol + NAD(P)+ + H2O
The rat enzyme has been assayed using a substrate that does not contain a carbon 24,25 double bond in the hydrocarbon side chain (PMID 240818, 4394229, 7228857).
Reaction: NAD(P)H + O2 + 4alpha-formyl-5alpha-cholesta-8-en-3beta-ol -> 4alpha-carboxy-5alpha-cholesta-8-en-3beta-ol + H2O + NAD(P)+
Takes place in: cytosol
Enzyme or catalyst: C-4 methyl sterol oxidase (MSMO1) [plasma membrane]
References, PMID: 11969204
Next: step 18

Reaction 18: 4alpha-carboxy-5alpha-cholesta-8-en-3beta-ol + NAD(P)+ → 5alpha-cholesta-8-en-3-one + CO2 + NAD(P)H
The rat enzyme has been assayed using a substrate that does not contain a carbon 24,25 double bond in the hydrocarbon side chain (PMID 4401584).
Reaction: 4alpha-carboxy-5alpha-cholesta-8-en-3beta-ol + NAD(P)+ -> NAD(P)H + CO2 + 5alpha-cholesta-8-en-3-one
Takes place in: cytosol
Enzyme or catalyst: H105e3 (NSDHL) (EC 1.1.1.170)
Where:
  5alpha-cholesta-8-en-3-one = 5alpha-cholest-8-en-3-one
References, PMID: 11969204, 10710235
Next: step 19

Reaction 19: 5alpha-cholesta-8-en-3-one + NADPH + H+ → zymostenol + NADP+
The rat enzyme has been assayed using a substrate that does not contain a carbon 24,25 double bond in the hydrocarbon side chain (PMID 6946726). A recombinant human GST-fusion protein was shown to convert the 3-ketosteroid substrate zymosterone, to zymosterol (PMID 12829805).
Reaction: NADPH + H+ + 5alpha-cholesta-8-en-3-one -> zymostenol + NADP+
Takes place in: cytosol
Enzyme or catalyst: 3-keto-steroid reductase (HSD17B7) [endoplasmic reticulum membrane] (EC 1.1.1.270)
Where:
  zymostenol = 5alpha-cholest-8-en-3beta-ol
References, PMID: 12829805
Next: step 20

Reaction 20: zymostenol → lathosterol
The rat enzyme has been assayed using a substrate that does not contain a carbon 24,25 double bond in the hydrocarbon side chain (PMID 2422166).
Reaction: zymostenol -> lathosterol
Takes place in: cytosol
Enzyme or catalyst: 3-beta-hydroxysteroid-delta8-delta7-isomerase (EC 5.3.3.5)
Where:
  lathosterol = 5alpha-cholest-7-en-3beta-ol
  3-beta-hydroxysteroid-delta8-delta7-isomerase = complex of 4 3-beta-hydroxysteroid-delta8-delta7-isomerase monomer (EBP)
References, PMID: 11969204
Next: step 21

Reaction 21: lathosterol + NAD(P)H + oxygen + H+ → 7-dehydrocholesterol + NAD(P)+ + 2 H2O
Reaction: lathosterol + O2 + H+ + NAD(P)H -> 7-dehydrocholesterol + 2 H2O + NAD(P)+
Takes place in: cytosol
Enzyme or catalyst: lathosterol oxidase (SC5D) [endoplasmic reticulum membrane] (EC 1.14.21.6)
Where:
  7-dehydrocholesterol = cholesta-5,7-dien-3beta-ol
References, PMID: 10786622, 12189593
Next: step 22

Reaction 22: 7-dehydrocholesterol + NADPH + H+ → cholesterol + NADP+
Reaction: NADPH + 7-dehydrocholesterol + H+ -> NADP+ + cholesterol
Takes place in: cytosol
Enzyme or catalyst: delta 7-sterol reductase (DHCR7) [endoplasmic reticulum membrane]; inhibited by triparanol; inhibited by trans-1, 4-bis(2-chlorobenzylaminomethyl)cyclohexane dihydrochloride; inhibited by BM15766; inhibited by BM15766; inhibited by trans-1, 4-bis(2-chlorobenzylaminomethyl)cyclohexane dihydrochloride; inhibited by triparanol (EC 1.3.1.21)
References, PMID: 9683613, 9653161, 9465114, 9634533

Participating genes (13): CYP51A1, DHCR24, DHCR7, EBP, FDFT1, HSD17B7, LBR, LSS, MSMO1, NSDHL, SC5D, SQLE, TM7SF2